The 280 kDa, 18 subunit Pore-forming Complex (PfC:CsgFG) Family (TC 1.D.292)
============================================================

Transporter Classification Database family. Class 1: Channels/Pores; subclass 1.D: Non-Ribosomally Synthesized Channels.

1.D.282. The 280 kDa, 18 subunit Pore-forming Complex (PfC:CsgFG) Family SuFEx chemistry has been used to covalently stabilize an 18-subunit pore-forming complex, CsgG:CsgF, consisting of nine CsgG membrane protein subunits that noncovalently associate with nine CsgF peptides. Derivatives of the CsgG:CsgF pore have been used for DNA sequencing, which places high demands on the structural stability and homogeneity of the complex. To increase the robustness of the pore, Schnaider et al. 2024 designed and synthesized derivatives of CsgF-bearing sulfonyl fluorides, which react with CsgG in high yield to form a covalently stabilized CsgG:CsgF complex. The resulting pores formed highly homogeneous channels when added to artificial membranes. The high yield and rapid reaction rate of the SuFEx reaction prompted molecular dynamics simulations, which revealed that the SO2F groups in the initially formed complex are poised for nucleophilic reaction with a targeted Tyr. This demonstrates the utility of SuFEx chemistry to structurally stabilize very large assemblies (Schnaider et al. 2024).